# MBL2
Organism: Homo sapiens
Identifier: P11226
Protein name: Mannose-binding protein C

Regulation collected from pathway and interaction resources:
1. Signalling regulators without a cited paper, each activates MBL2: SFTPD [Wang]
2. PPARA (Peroxisome proliferator-activated receptor alpha) induces transcription of MBL2 [ExTRI, NTNU.Curated; PMID 23711995]
3. Binding partners, no direction known: CR1 [HINT, IntAct; PMID 23460739, 29563915]; MBL2 [DIP, HPRD, IntAct; PMID 25579818, 10368295, 21106539, 21383675, 22607836, 27104295]; TLR4 [HINT, InnateDB; PMID 19840833, 21383675]

Intercellular roles and location: ecm, extracellular, intracellular, receptor, secreted
SIGNOR pathways: Complement Signaling